Pentose phosphate pathway in Plasmodium falciparum 3D7
Subsystem of iAM_Pf480, a genome-scale metabolic model of Plasmodium falciparum 3D7. It holds 9 reactions and 6 genes.
The model file names no subsystems; reactions are grouped by the subsystem or pathway that their identifiers have in BiGG, VMH, KEGG or MetaCyc, so a group may be only a fragment of its pathway.

1. Glucose 6-phosphate dehydrogenase, EC 1.1.1.363, 1.1.1.49
   D-Glucose 6-phosphate + Nicotinamide adenine dinucleotide phosphate <-> 6-phospho-D-glucono-1,5-lactone + H+ + Nicotinamide adenine dinucleotide phosphate - reduced  (cytosol)
   Genes: GluPho [PF3D7_1453800]

2. 6-phosphogluconolactonase, EC 3.1.1.31
   6-phospho-D-glucono-1,5-lactone + H2O -> 6-Phospho-D-gluconate + H+  (cytosol)
   Genes: GluPho [PF3D7_1453800]

3. Phosphogluconate dehydrogenase, EC 1.1.1.44, 1.1.1.351
   6-Phospho-D-gluconate + Nicotinamide adenine dinucleotide phosphate -> CO2 + Nicotinamide adenine dinucleotide phosphate - reduced + D-Ribulose 5-phosphate  (cytosol)
   Genes: 6PGD [PF3D7_1454700]

4. Ribulose 5-phosphate 3-epimerase, EC 5.1.3.1
   D-Ribulose 5-phosphate <-> D-Xylulose 5-phosphate  (cytosol)
   Genes: PF3D7_1219900

5. Transketolase, EC 2.2.1.1
   Alpha-D-Ribose 5-phosphate + D-Xylulose 5-phosphate <-> Glyceraldehyde 3-phosphate + Sedoheptulose 7-phosphate  (cytosol)
   Genes: TK [PF3D7_0610800]

6. Transketolase, EC 2.2.1.1
   D-Erythrose 4-phosphate + D-Xylulose 5-phosphate <-> D-Fructose 6-phosphate + Glyceraldehyde 3-phosphate  (cytosol)
   Genes: TK [PF3D7_0610800]

7. Transaldolase, EC 2.2.1.2
   Glyceraldehyde 3-phosphate + Sedoheptulose 7-phosphate <-> D-Erythrose 4-phosphate + D-Fructose 6-phosphate  (cytosol)

8. Ribose-5-phosphate isomerase, EC 5.3.1.6
   Alpha-D-Ribose 5-phosphate <-> D-Ribulose 5-phosphate  (cytosol)
   Genes: PF3D7_0514600

9. Glucose 6 phosphate isomerase, EC 5.3.1.9, 5.1.3.15
   D-Glucose 6-phosphate -> Beta D glucose 6 phosphate  (cytosol)
   Genes: GPI [PF3D7_1436000]